MNXR182678: NADH dehydrogenase (quinone)

Reaction: 2 NADH (MNXM10) + benzosemiquinone (MNXM1107635) = hydroquinone (MNXM376) + 2 NAD(+) (MNXM8)
Not balanced or not checked.
Compounds:
- NADH (MNXM10; chebi:57945), C21H27N7O14P2, charge -2, SMILES NC(=O)C1=CN([C@@H]2O[C@H](COP(=O)([O-])OP(=O)([O-])OC[C@H]3O[C@@H](N4C=NC5=C4N=CN=C5N)[C@H](O)[C@@H]3O)[C@@H](O)[C@H]2O)C=CC1
- benzosemiquinone (MNXM1107635; chebi:17977), C6H5O2, charge 0, SMILES [O]C1=CC=C(O)C=C1
- hydroquinone (MNXM376; chebi:17594), C6H6O2, charge 0, SMILES OC1=CC=C(O)C=C1
- NAD(+) (MNXM8; chebi:57540), C21H26N7O14P2, charge -1, SMILES NC(=O)C1=CC=C[N+]([C@@H]2O[C@H](COP(=O)([O-])OP(=O)([O-])OC[C@H]3O[C@@H](N4C=NC5=C4N=CN=C5N)[C@H](O)[C@@H]3O)[C@@H](O)[C@H]2O)=C1
EC numbers: 1.6.99.5 (Transferred entry: 1.6.5.11)

The same reaction in each source database:
- ModelSEED rxn39005 (NADH dehydrogenase (quinone); NADH-DEHYDROGENASE-QUINONE-RXN.c.brachyexp.BENZOSEMIQUINONE_HYDROQUINONE): 2 NADH + p-Benzosemiquinone = 2 NAD + H+ + Quinol
